DUMP biosynthesis in Chlamydia trachomatis serovar L2b (strain UCH-1/proctitis)

Class: Pyrimidine metabolism

Sub-pathway: dUMP from dCTP (dUTP route)
Step 1 of 2: dCTP deaminase, gene dcd (CTLon_0289), UniProt B0BB25, EC 3.5.4.13
  dCTP + H2O + H(+) = dUTP + NH4(+) [RHEA:22680]
  Evidence for the pathway: by sequence model
Step 2 of 2: Deoxyuridine 5'-triphosphate nucleotidohydrolase, gene dut (CTLon_0540), UniProt B0BBS3, EC 3.6.1.23
  dUTP + H2O = dUMP + diphosphate + H(+) [RHEA:10248]
  Cofactors: Mg(2+)
  Evidence for the pathway: by sequence model
